EC 1.13.11.52: indoleamine 2,3-dioxygenase (BRENDA) (part 6 of 19)
Reaction: D-tryptophan + O2 = N-formyl-D-kynurenine
Inhibitors (-) in Homo sapiens: 7-amino-2-[(2E)-3-(2H-1,3-benzodioxol-5-yl)prop-2-enoyl]-4-bromocyclohepta-2,4,6-trien-1-one (0.01 mM, 21.4% inhibition) [Xu 2017]; a high throughput virtual screening cascade protocol is validated and can be employed in discovery of IDO1 inhibitors [Xu 2017]; N-[(1,3-benzothiazol-2-yl)sulfanyl]-2-nitrobenzene-1-sulfonamide (0.01 mM, 35.9% inhibition) [Xu 2017]; [3-(4-bromobenzoyl)-1,2-oxazol-4-yl](naphthalen-2-yl)methanone (0.01 mM, 28.4% inhibition) [Xu 2017]; (-)-kurarinone (non-competitive inhibitor) [Kwon 2019]; (2S)-2'-methoxy kurarinone (non-competitive inhibitor) [Kwon 2019]; 1-methyl-tryptophan (non-competitive inhibitor) [Kwon 2019]; kushenol E (non-competitive inhibitor, the inhibitor might be useful in the development of immunotherapeutic agents against cancers) [Kwon 2019]; kushenol F (non-competitive inhibitor) [Kwon 2019]; noranhydroicaritin (non-competitive inhibitor) [Kwon 2019]; sophoraflavanone B (non-competitive inhibitor) [Kwon 2019]; 4-amino-N-(3-chloro-4-fluorophenyl)-N'-hydroxy-1,2,5-oxadiazole-3-carboximidamide (i.e. Incyte-5l) [Roehrig 2019]; 4-chloro-2-(1H-1,2,3-triazol-4-yl)phenol (i.e. MMG-0358) [Roehrig 2019]; N-(4-chlorophenyl)-2H-1,2,3-triazol-4-amine (i.e. Vertex-AT) [Roehrig 2019]; 1-(4-bromophenyl)-2-[[5-(4-chlorophenyl)[1,3]thiazolo[2,3-c]-[1,2,4]triazol-3-yl]sulfanyl]ethanone [Peng 2020]; 1-(4-cyanophenyl)-3-(3-(cyclopropylethynyl)imidazo[2,1-b]thiazol-5-yl)thiourea (potent inhibitor. The basis for this high potency is a unique sulfur-aromatic interaction network formed by the thiourea moiety of the inhibitor with F163 and F226) [Peng 2020]; 3-(4-bromophenyl)imidazo[2,1-b][1,3]thiazole [Peng 2020]; 5-(4-chlorophenyl)-3-[(2-methylpropyl)sulfanyl][1,3]thiazolo-[2,3-c][1,2,4]triazole [Peng 2020]; (1R,2S)-2-([[6-(trifluoromethyl)-1H-indazol-4-yl]amino]methyl)cyclohexan-1-ol [Ning 2021]; (1R,2S)-2-[[(5-bromo-1H-indazol-4-yl)amino]methyl]cyclohexan-1-ol [Ning 2021]; (1R,2S)-2-[[(5-bromo-1H-indazol-7-yl)amino]methyl]cyclohexan-1-ol [Ning 2021]; (1R,2S)-2-[[(5-chloro-1H-indazol-7-yl)amino]methyl]cyclohexan-1-ol [Ning 2021]; (1R,2S)-2-[[(6-bromo-1H-indazol-4-yl)amino]methyl]cyclohexan-1-ol [Ning 2021]; (1R,2S)-2-[[(6-bromo-1H-indazol-4-yl)amino]methyl]cyclohexyl acetate [Ning 2021]; (1R,2S)-2-[[(6-chloro-1H-indazol-4-yl)amino]methyl]cyclohexan-1-ol [Ning 2021]; (1R,2S)-2-[[(6-methyl-1H-indazol-4-yl)amino]methyl]cyclohexan-1-ol [Ning 2021]; (1S,2R)-2-[[(6-bromo-1H-indazol-4-yl)amino]methyl]cyclohexan-1-ol [Ning 2021]
Inhibitors (-) in Homo sapiens: 2-[(6-bromo-1H-indazol-4-yl)amino]-1-(3-chlorophenyl)ethan-1-ol [Ning 2021]; 2-[(6-bromo-1H-indazol-4-yl)amino]-1-(4-hydroxyphenyl)ethan-1-one [Ning 2021]; 2-[(6-bromo-1H-indazol-4-yl)amino]-2-(3-chlorophenyl)ethan-1-ol [Ning 2021]; 2-[(6-bromo-1H-indazol-4-yl)amino]-2-phenylethan-1-ol [Ning 2021]; 2-[[(6-bromo-1H-indazol-4-yl)amino]methyl]cyclohexan-1-ol [Ning 2021]; 4-([[(1S,2R)-2-hydroxycyclohexyl]methyl]amino)-1H-indazole-6-carboxylic acid [Ning 2021]; 4-[(1Z)-2-[(6-bromo-1H-indazol-4-yl)amino]-N-hydroxyethanimidoyl]phenol [Ning 2021]; 4-[[(6-bromo-1H-indazol-4-yl)amino]methyl]phenol [Ning 2021]; 6-bromo-1H-indazol-4-amine [Ning 2021]; 6-bromo-N-(cyclohexylmethyl)-1H-indazol-4-amine [Ning 2021]; 6-bromo-N-[(1,4-dioxaspiro[4.5]decan-6-yl)methyl]-1H-indazol-4-amine [Ning 2021]; 6-bromo-N-[(1R,2R)-2-hydroxycyclohexyl]-1H-indazole-4-carboxamide [Ning 2021]; 6-bromo-N-[(pyridin-2-yl)methyl]-1H-indazol-4-amine [Ning 2021]; 6-bromo-N-[(pyrrolidin-3-yl)methyl]-1H-indazol-4-amine [Ning 2021]; 6-bromo-N-[[(1S,2R)-2-chlorocyclohexyl]methyl]-1H-indazol-4-amine [Ning 2021]; 6-bromo-N-[[(1S,2S)-2-chlorocyclohexyl]methyl]-1H-indazol-4-amine [Ning 2021]; 6-bromo-N-[[(2R)-piperidin-2-yl]methyl]-1H-indazol-4-amine [Ning 2021]; 6-bromo-N-[[(2R)-pyrrolidin-2-yl]methyl]-1H-indazol-4-amine [Ning 2021]; 6-bromo-N-[[(2S)-piperidin-2-yl]methyl]-1H-indazol-4-amine [Ning 2021]; 6-bromo-N-[[(2S)-pyrrolidin-2-yl]methyl]-1H-indazol-4-amine [Ning 2021]; methyl 4-([[(1S,2R)-2-hydroxycyclohexyl]methyl]amino)-1H-indazole-6-carboxylate [Ning 2021]; 1H-indazole-4-amines inhibit both human indoleamine 2,3-dioxygenase 1 (hIDO1) and tryptophan 2,3-dioxygenase (hTDO) by a mechanism involving direct coordination with the heme ferrous and ferric states [Ning 2021]; N-(3-bromo-4-fluorophenyl)-N'-hydroxy-4-[[2-(sulfamoylamino)ethyl]amino]-1,2,5-oxadiazole-3-carboximidamide [Ning 2021]; N-(4-[[(6-bromo-1H-indazol-4-yl)amino]methyl]cyclohexylidene)hydroxylamine [Ning 2021]; N-[(azetidin-3-yl)methyl]-6-bromo-1H-indazol-4-amine [Ning 2021]; N-[[(1S,2R)-2-aminocyclohexyl]methyl]-6-bromo-1H-indazol-4-amine [Ning 2021]; N-[[(1S,2S)-2-aminocyclohexyl]methyl]-6-bromo-1H-indazol-4-amine [Ning 2021]; tert-butyl 3-[[(6-bromo-1H-indazol-4-yl)amino]methyl]pyrrolidine-1-carboxylate [Ning 2021]; 1,6,6-trimethyl-10,11-dioxo-2-(thiophen-3-yl)-6,7,8,9,10,11-hexahydrophenanthro[1,2-b]furan-9-yl propanoate (0.02 mM, 29.3% inhibition) [Zhao 2019]; 1,6,6-trimethyl-10,11-dioxo-2-phenyl-6,7,8,9,10,11-hexahydrophenanthro[1,2-b]furan-9-yl propanoate (0.02 mM, 21.5% inhibition) [Zhao 2019]
Inhibitors (-) in Homo sapiens: 1,6,6-trimethyl-10,11-dioxo-6,7,8,9,10,11-hexahydrophenanthro[1,2-b]furan-9-yl 1,3-thiazole-2-carboxylate [Zhao 2019]; 1,6,6-trimethyl-10,11-dioxo-6,7,8,9,10,11-hexahydrophenanthro[1,2-b]furan-9-yl acetate [Zhao 2019]; 1,6,6-trimethyl-10,11-dioxo-6,7,8,9,10,11-hexahydrophenanthro[1,2-b]furan-9-yl benzoate (0.02 mM, 54.5% inhibition) [Zhao 2019]; 1,6,6-trimethyl-10,11-dioxo-6,7,8,9,10,11-hexahydrophenanthro[1,2-b]furan-9-yl cyclohexanecarboxylate (0.02 mM, 48.0% inhibition) [Zhao 2019]; 1,6,6-trimethyl-10,11-dioxo-6,7,8,9,10,11-hexahydrophenanthro[1,2-b]furan-9-yl cyclopropanecarboxylate [Zhao 2019]; 1,6,6-trimethyl-10,11-dioxo-6,7,8,9,10,11-hexahydrophenanthro[1,2-b]furan-9-yl furan-3-carboxylate [Zhao 2019]; 1,6,6-trimethyl-10,11-dioxo-6,7,8,9,10,11-hexahydrophenanthro[1,2-b]furan-9-yl hydroxyacetate [Zhao 2019]; 1,6,6-trimethyl-10,11-dioxo-6,7,8,9,10,11-hexahydrophenanthro[1,2-b]furan-9-yl propanoate [Zhao 2019]; 1,6,6-trimethyl-10,11-dioxo-6,7,8,9,10,11-hexahydrophenanthro[1,2-b]furan-9-yl thiophene-2-carboxylate (0.02 mM, 60.4% inhibition) [Zhao 2019]; 1,6,6-trimethyl-6,7,8,9-tetrahydrophenanthro[1,2-b]furan-10,11-dione (0.02 mM, 23.1% inhibition) [Zhao 2019]; 1,6,6-trimethyl-6,7-dihydrophenanthro[1,2-b]furan-10,11-dione (0.02 mM, 61.2% inhibition) [Zhao 2019]; 1,6,6-trimethylphenanthro[1,2-b]furan-7,10,11(6H)-trione [Zhao 2019]; 1,6,6-trimethylphenanthro[1,2-b]furan-9,10,11(6H)-trione (0.02 mM, 52.7% inhibition) [Zhao 2019]; 1-(hydroxymethyl)-6,6-dimethylphenanthro[1,2-b]furan-7,10,11(6H)-trione [Zhao 2019]; 1-(hydroxymethyl)-6,6-dimethylphenanthro[1,2-b]furan-9,10,11(6H)-trione (0.02 mM, 68% inhibition) [Zhao 2019]; 7-hydroxy-1,6,6-trimethyl-6,7-dihydrophenanthro[1,2-b]furan-10,11-dione [Zhao 2019]; 9-hydroxy-1,6,6-trimethyl-6,7,8,9-tetrahydrophenanthro[1,2-b]furan-10,11-dione [Zhao 2019]; epacadostat [Zhao 2019]; ethyl 1,6,6-trimethyl-10,11-dioxo-6,7,8,9,10,11-hexahydrophenanthro[1,2-b]furan-9-yl (2E)-but-2-enedioate [Zhao 2019]; 1-(2-hydroxy-4-methylphenyl)-3-(2-methoxyphenyl)propane-1,3-dione [Sari 2019]; 1-(2-hydroxy-4-methylphenyl)-3-{2-[(propan-2-yl)oxy]phenyl}propane-1,3-dione [Sari 2019]; 1-(3-bromothiophen-2-yl)-2-(3-methyl-1,4-dihydronaphthalen-2-yl)ethan-1-one (most potent inhibitor capable of blocking both indoleamine 2,3-dioxygenase 1 (IDO1) and tryptophan 2,3-dioxygenase (TDO2) activity, with the IC50 value for BT-549 cells at 0.00342 mM) [Sari 2019]; 4-(3-chlorophenyl)-imidazole [Dolsak 2021]; 4-chlorophenyl-1,2,3-triazol-4-amine [Dolsak 2021]
Ki in Homo sapiens: 0.068 mM for 1-Methyltryptophan [Kudo 2000]; 0.068 mM for 1-methyl-DL-tryptophan [Kudo 2000]; 0.176 mM for norharman [Kudo 2000]; 0.023 mM for 1-methyl-DL-Trp [Ferry 2005]; 0.072 mM for 5-hydroxy-L-Trp [Ferry 2005]; 0.158 mM for 2-methylindole [Ferry 2005]; 0.255 mM for tryptamine [Ferry 2005]; 0.18 mM for 6-nitro-L-tryptophan (1 mM, competitive inhibition, 52% inhibition relative to L-tryptophan, 50 mM potassium phosphate, pH 6.5, 10 mM ascorbic acid, 0.01 mM methylene blue, 0.1 mg catalase, 37°C, 10 min) [Southan 1996]; 0.0015 mM for imidodicarbonimidic diamide, N-methyl-N''-9-phenanthrenyl-, monohydrochloride [Vottero 2006]; 0.00021 mM for exiguamine A [Brastianos 2006]; 0.00012 mM for annulin B (25°C, pH 6.5) [Pereira 2006]; 0.00014 mM for annulin A (25°C, pH 6.5) [Pereira 2006]; 0.00069 mM for annulin A (25°C, pH 6.5) [Pereira 2006]; 0.0012 mM for garveatin C (25°C, pH 6.5) [Pereira 2006]; 0.0014 mM for 2-hydroxygarveatin E (25°C, pH 6.5) [Pereira 2006]; 0.0023 mM for 2-hydroxygarvin A (25°C, pH 6.5) [Pereira 2006]; 0.0031 mM for garveatin E (25°C, pH 6.5) [Pereira 2006]; 0.0032 mM for garveatin A (25°C, pH 6.5) [Pereira 2006]; 0.062 mM for 1-methyl-L-tryptophan (37°C, pH 6.5) [Austin 2009]; 1.28 mM for norharman (37°C, pH 6.5) [Austin 2009]; review article sumarizing data of many inhibitors of indoleamine 2,3-dioxygenase [Macchiarulo 2009]; 0.062 mM for 1-methyl-L-tryptophan [Macchiarulo 2009]; 0.0532 mM for 1-Methyltryptophan [Nakashima 2008]; 0.0763 mM for [5-(1-oxido-1,2,4-benzotriazin-3-yl)aminopentyl]-(2S)-N-tert-butoxycarbonyl-2-amino-(1-methyl-indole-3-yl)propanamide [Nakashima 2008]; 0.0871 mM for [4-(1-oxido-1,2,4-benzotriazin-3-yl)aminobutyl]-(2S)-N-tert-butoxycarbonyl-2-amino-(1-methyl-indole-3-yl)propanamide [Nakashima 2008]; 0.197 mM for [5-(1,4-dioxido-1,2,4-benzotriazin-3-yl)aminopentyl]-(2S)-N-tert-butoxycarbonyl-2-amino-(1-methyl-indole-3-yl)propanamide [Nakashima 2008]; 0.367 mM for [4-(1,4-dioxido-1,2,4-benzotriazin-3-yl)aminobutyl]-(2S)-N-tert-butoxycarbonyl-2-amino-(1-methyl-indole-3-yl)propanamide [Nakashima 2008]; 0.032 mM for 1-methyl-L-tryptophan [Lu 2009]; 0.17 mM for L-tryptophan [Nickel 2009]; 0.000061 mM for (3R,4S and 3S,4R)-4-(butylamino)-3-hydroxy-2,2-dimethyl-3,4-dihydro-2H-benzo[g]chromene-5,10-dione [Kumar 2008a]; 0.000066 mM for (3S,4S)-4-(benzylamino)-3,9-dihydroxy-2,2-dimethyl-3,4-dihydro-2H-benzo[g]chromene-5,10-dione [Kumar 2008a]; 0.00007 mM for (3S,4S and 3R,4R)-4-(benzylamino)-3-hydroxy-2,2-dimethyl-3,4-dihydro-2H-benzo[g]chromene-5,10-dione [Kumar 2008a]
Ki in Homo sapiens: 0.00012 mM for annulin B [Kumar 2008a]; 0.034 mM for 1-Methyltryptophan [Kumar 2008a, Yue 2009]; 0.0048 mM for 3-(4H-imidazol-4-yl)benzenethiol [Kumar 2008b]; 0.0053 mM for 3-(1H-imidazol-4-yl)benzenethiol [Kumar 2008b]; 0.0089 mM for 2-(1H-imidazol-4-yl)phenol [Kumar 2008b]; 0.0015 mM for 4-amino-1,2,5-oxadiazole-3-carboximidamide [Yue 2009]; 0.019 mM for 1-methyl-L-tryptophan (pH and temperature not specified in the publication) [Di Pucchio 2010]; 0.1 mM for 1-methyl-D-tryptophan (pH and temperature not specified in the publication) [Di Pucchio 2010]; 0.008 mM for Berberine (pH and temperature not specified in the publication) [Yu 2010]; 0.215 mM for baicalein (pH and temperature not specified in the publication) [Yu 2010]; 0.0145 mM for 5-(2-chlorophenyl)-1H-1,2,3-triazole (pH 6.5, 37°C, recombinant enzyme) [Huang 2011]; 0.018 mM for 5-(2-bromophenyl)-1H-1,2,3-triazole (pH 6.5, 37°C, recombinant enzyme) [Huang 2011]; 0.0225 mM for 5-phenyl-1H-1,2,3-triazole (pH 6.5, 37°C, recombinant enzyme) [Huang 2011]; 0.018 mM for 1-methyl-L-tryptophan (pH 6.5, 25°C, recombinant enzyme IDO1) [Pantouris 2014]; 0.05 mM for L-tryptophan (pH 6.5, 25°C, recombinant enzyme IDO1) [Pantouris 2014]; 0.3 mM for 1-methyl-L-tryptophan (pH 6.5, 25°C, recombinant enzyme IDO2) [Pantouris 2014]; 0.543 mM for D-tryptophan (pH 6.5, 25°C, recombinant enzyme IDO1) [Pantouris 2014]; 3.3 mM for 1-methyl-D-tryptophan (pH 6.5, 25°C, recombinant enzyme IDO2) [Pantouris 2014]; 12 mM for D-tryptophan (pH 6.5, 25°C, recombinant enzyme IDO2) [Pantouris 2014]; 0.0052 mM for 1-methyl-L-tryptophan (pH 7.0, 25°C, versus L-tryptophan and O2) [Kolawole 2015]; 0.012 mM for norharmane (pH 7.0, 25°C, versus O2) [Kolawole 2015]; 0.03 mM for norharmane (pH 7.0, 25°C, versus L-tryptophan) [Kolawole 2015]
IC50 in Homo sapiens: review article sumarizing data of many inhibitors of indoleamine 2,3-dioxygenase [Macchiarulo 2009]; 0.001 mM for vitamin K3 [Macchiarulo 2009]; 0.000055 mM for (3S,4S and 3R,4R)-4-(benzylamino)-3-hydroxy-2,2-dimethyl-3,4-dihydro-2H-benzo[g]chromene-5,10-dione [Kumar 2008a]; 0.000082 mM for (3R,4S and 3S,4R)-4-(butylamino)-3-hydroxy-2,2-dimethyl-3,4-dihydro-2H-benzo[g]chromene-5,10-dione [Kumar 2008a]; 0.000121 mM for 9-hydroxy-2,2-dimethyl-2H-benzo[g]chromene-5,10-dione (alpha-caryopterone) [Kumar 2008a]; 0.00013 mM for (3S,4S)-4-(butylamino)-3-hydroxy-2,2-dimethyl-3,4-dihydro-2H-benzo[g]chromene-5,10-dione [Kumar 2008a]; 0.000183 mM for (3R,4S and 3S,4R)-4-(allylamino)-3-hydroxy-2,2-dimethyl-3,4-dihydro-2H-benzo[g]chromene-5,10-dione [Kumar 2008a]; 0.000186 mM for (3S,4S and 3R,4R)-4-(allylamino)-3-hydroxy-2,2-dimethyl-3,4-dihydro-2H-benzo[g]chromene-5,10-dione [Kumar 2008a]; 0.00019 mM for 6-hydroxy-2,2-dimethyl-2H-benzo[g]chromene-5,10-dione [Kumar 2008a]; 0.000214 mM for 2,2-dimethyl-2H-benzo[g]chromene-5,10-dione (dehydro-alpha-lapachone) [Kumar 2008a]; 0.000247 mM for methyl 2-methyl-5,10-dioxo-5,10-dihydro-2H-benzo[g]chromene-2-carboxylate [Kumar 2008a]; 0.000252 mM for (3R,4S and 3S,4R)-4-(benzylamino)-3-hydroxy-2,2-dimethyl-3,4-dihydro-2H-benzo[g]chromene-5,10-dione [Kumar 2008a]; 0.00028 mM for 2,3-dichloro-1,4-naphthoquinone [Kumar 2008a]; 0.00034 mM for (S)-2-amino-5-((R)-1-(carboxymethylamino)-3-(1,4-dihydroxy-3-methylnaphthalen-2-ylthio)-1-oxopropan-2-ylamino)-5-oxopentanoic acid [Kumar 2008a]; 0.000361 mM for (3R,4S and 3S,4R)-3-hydroxy-2,2-dimethyl-4-morpholino-3,4-dihydro-2H-benzo[g]chromene-5,10-dione [Kumar 2008a]; 0.000512 mM for (3R,4S and 3S,4R)-3-bromo-4-hydroxy-2,2-dimethyl-3,4-dihydro-2H-benzo[g]chromene-5,10-dione [Kumar 2008a]; 0.00072 mM for 2-methoxy-1,4-naphthoquinone [Kumar 2008a]; 0.00088 mM for (S)-2-amino-5-((R)-1-(carboxymethylamino)-3-(3-methyl-1,4-dioxo-1,4-dihydronaphthalen-2-ylthio)-1-oxopropan-2-ylamino)-5-oxopentanoic acid [Kumar 2008a]; 0.000933 mM for 8-methoxy-2,2-dimethyl-2H-benzo[g]chromene-5,10-dione [Kumar 2008a]; 0.000976 mM for (3S,4S and 3R,4R)-3-hydroxy-4-methoxy-2,2-dimethyl-3,4-dihydro-2H-benzo[g]chromene-5,10-dione [Kumar 2008a]; 0.00099 mM for 1,4-naphtho-quinone [Kumar 2008a]; 0.001 mM for 5-hydroxy-1,4-naphthoquinone [Kumar 2008a]; 0.00109 mM for (3S,4S and 3R,4R)-4-(benzyloxy)-3-hydroxy-2,2-dimethyl-3,4-dihydro-2H-benzo[g]chromene-5,10-dione [Kumar 2008a]; 0.0011 mM for 2-methyl-1,4-naphthoquinone [Kumar 2008a]
IC50 in Homo sapiens: 0.0011 mM for (3S,4S and 3R,4R)-3-hydroxy-2,2-dimethyl-4-morpholino-3,4-dihydro-2H-benzo[g]chromene-5,10-dione [Kumar 2008a]; 0.0015 mM for (3S,4S and 3R,4R)-3,4-dihydroxy-2,2-dimethyl-3,4-dihydro-2H-benzo[g]chromene-5,10-dione (alpha-lapachone) [Kumar 2008a]; 0.00205 mM for 8-hydroxy-2,2-dimethyl-2H-benzo[g]chromene-5,10-dione [Kumar 2008a]; 0.00212 mM for (3S,4S and 3R,4R)-4-(benzylthio)-3-hydroxy-2,2-dimethyl-3,4-dihydro-2H-benzo[g]chromene-5,10-dione [Kumar 2008a]; 0.00213 mM for 6-methoxy-2,2-dimethyl-2H-benzo[g]chromene-5,10-dione [Kumar 2008a]; 0.00292 mM for 9-methoxy-2,2-dimethyl-2H-benzo[g]chromene-5,10-dione [Kumar 2008a]; 0.00302 mM for 7-methoxy-2,2-dimethyl-2H-benzo[g]chromene-5,10-dione [Kumar 2008a]; 0.00345 mM for (3R,4S and 3S,4R)-4-(benzylthio)-3-hydroxy-2,2-dimethyl-3,4-dihydro-2H-benzo[g]chromene-5,10-dione [Kumar 2008a]; 0.00396 mM for (3R,4S and 3S,4R)-3-hydroxy-4-methoxy-2,2-dimethyl-3,4-dihydro-2H-benzo[g]chromene-5,10-dione [Kumar 2008a]; 0.00434 mM for 2,2-dimethyl-3,4-dihydro-2H-benzo[g]chromene-5,10-dione [Kumar 2008a]; 0.00495 mM for 2,2-dimethyl-3,4-epoxy-2H-naphtho[2,3-b]pyran-5,10-dione [Kumar 2008a]; 0.00552 mM for 7-hydroxy-2,2-dimethyl-2H-benzo[g]chromene-5,10-dione [Kumar 2008a]; 0.0071 mM for 1,2-naphthoquinone [Kumar 2008a]; 0.675 mM for 2-Hydroxy-1,4-naphthoquinone [Kumar 2008a]; 0.0048 mM for 2-(1H-imidazol-4-yl)phenol [Kumar 2008b]; 0.0053 mM for 2-(1H-imidazol-4-yl)benzene-1,3-diol [Kumar 2008b]; 0.0076 mM for 3-(1H-imidazol-4-yl)benzenethiol [Kumar 2008b]; 0.0077 mM for 3-(4H-imidazol-4-yl)benzenethiol [Kumar 2008b]; 0.025 mM for 2-(1H-imidazol-4-yl)benzenethiol [Kumar 2008b]; 0.026 mM for 4-fluoro-2-(1H-pyrazol-3-yl)phenol [Kumar 2008b]; 0.032 mM for 1-benzyl-5-phenyl-1H-imidazole [Kumar 2008b]; 0.035 mM for 2-(1H-pyrazol-3-yl)phenol [Kumar 2008b]; 0.038 mM for 4-(2-(methylthio)phenyl)-1H-imidazole [Kumar 2008b]; 0.041 mM for 3-(1H-imidazol-4-yl)benzonitrile [Kumar 2008b]; 0.048 mM for 4-phenylimidazole [Kumar 2008b]; 0.06 mM for 4-(3-fluorophenyl)-1H-imidazole [Kumar 2008b]; 0.073 mM for 4-(3-(methylthio)phenyl)-1H-imidazole [Kumar 2008b]; 0.123 mM for 4-(4-fluorophenyl)-1H-imidazole [Kumar 2008b]; 0.161 mM for 3-phenylpyridine [Kumar 2008b]; 0.179 mM for 4-(2-fluorophenyl)-1H-imidazole [Kumar 2008b]; 0.209 mM for 4-(4-(methylthio)phenyl)-1H-imidazole [Kumar 2008b]; 0.365 mM for 3-(1H-imidazol-4-yl)phenol [Kumar 2008b]; 0.422 mM for 4-(thiophen-2-yl)-1H-imidazole [Kumar 2008b]; 0.734 mM for 4-(2,6-dimethoxyphenyl)-1H-imidazole [Kumar 2008b]
IC50 in Homo sapiens: 0.825 mM for 3-(1H-imidazol-4-yl)benzaldehyde [Kumar 2008b]; 1.2 mM for 4-(1H-imidazol-4-yl)phenol [Kumar 2008b]; 0.000059 mM for 4-amino-N-(3-bromo-4-fluorophenyl)-N'-hydroxy-1,2,5-oxadiazole-3-carboximidamide [Yue 2009]; 0.000067 mM for 4-amino-N-(3-chloro-4-fluorophenyl)-N'-hydroxy-1,2,5-oxadiazole-3-carboximidamide [Yue 2009]; 0.000073 mM for 4-amino-N-(3-bromophenyl)-N'-hydroxy-1,2,5-oxadiazole-3-carboximidamide [Yue 2009]; 0.000086 mM for 4-amino-N-(3-chlorophenyl)-N'-hydroxy-1,2,5-oxadiazole-3-carboximidamide [Yue 2009]; 0.00043 mM for 4-amino-N-(3-ethylphenyl)-N'-hydroxy-1,2,5-oxadiazole-3-carboximidamide [Yue 2009]; 0.0005 mM for 4-amino-N-(3-fluorophenyl)-N'-hydroxy-1,2,5-oxadiazole-3-carboximidamide [Yue 2009]; 0.00055 mM for 4-amino-N'-hydroxy-N-(3-methylphenyl)-1,2,5-oxadiazole-3-carboximidamide [Yue 2009]; 0.0014 mM for 4-amino-N-(3-chlorophenyl)-1,2,5-oxadiazole-3-carbohydrazonamide [Yue 2009]; 0.0021 mM for 4-amino-N'-hydroxy-N-(3-isopropylphenyl)-1,2,5-oxadiazole-3-carboximidamide [Yue 2009]; 0.0032 mM for 4-amino-N'-hydroxy-N-phenyl-1,2,5-oxadiazole-3-carboximidamide [Yue 2009]; 0.0044 mM for 4-amino-N'-hydroxy-N-(3-methoxyphenyl)-1,2,5-oxadiazole-3-carboximidamide [Yue 2009]; 0.006 mM for 4-amino-N-(4-chlorophenyl)-N'-hydroxy-1,2,5-oxadiazole-3-carboximidamide [Yue 2009]; 0.0065 mM for 4-amino-N-(2-chlorophenyl)-N'-hydroxy-1,2,5-oxadiazole-3-carboximidamide [Yue 2009]; 0.025 mM for 4-amino-N-(3-tert-butylphenyl)-N'-hydroxy-1,2,5-oxadiazole-3-carboximidamide [Yue 2009]; 0.00064 mM for menadione (in PBS buffer (pH 7.4), at 37°C) [Pearson 2010]; 0.0001 mM for (3,4-dichlorophenyl)methanethiol (in 50 mM potassium phosphate buffer (pH 6.5), 20 mM ascorbic acid (neutralized with NaOH and HCl), 0.01 mM methylene blue, at 37°C) [Matsuno 2010]; 0.0004 mM for 2,4-dichlorobenzyl carbamimidothioate hydrobromide (in 50 mM potassium phosphate buffer (pH 6.5), 20 mM ascorbic acid (neutralized with NaOH and HCl), 0.01 mM methylene blue, at 37°C) [Matsuno 2010]; 0.0012 mM for (2-chlorophenyl)methanethiol (in 50 mM potassium phosphate buffer (pH 6.5), 20 mM ascorbic acid (neutralized with NaOH and HCl), 0.01 mM methylene blue, at 37°C) [Matsuno 2010]; 0.0013 mM for 4-bromobenzyl carbamimidothioate hydrobromide (in 50 mM potassium phosphate buffer (pH 6.5), 20 mM ascorbic acid (neutralized with NaOH and HCl), 0.01 mM methylene blue, at 37°C) [Matsuno 2010]; 0.0013 mM for (4-methylphenyl)methanethiol (in 50 mM potassium phosphate buffer (pH 6.5), 20 mM ascorbic acid (neutralized with NaOH and HCl), 0.01 mM methylene blue, at 37°C) [Matsuno 2010]
IC50 in Homo sapiens: 0.0014 mM for (4-methoxyphenyl)methanethiol (in 50 mM potassium phosphate buffer (pH 6.5), 20 mM ascorbic acid (neutralized with NaOH and HCl), 0.01 mM methylene blue, at 37°C) [Matsuno 2010]; 0.0017 mM for phenylmethanethiol (in 50 mM potassium phosphate buffer (pH 6.5), 20 mM ascorbic acid (neutralized with NaOH and HCl), 0.01 mM methylene blue, at 37°C) [Matsuno 2010]; 0.0018 mM for (4-fluorophenyl)methanethiol (in 50 mM potassium phosphate buffer (pH 6.5), 20 mM ascorbic acid (neutralized with NaOH and HCl), 0.01 mM methylene blue, at 37°C) [Matsuno 2010]; 0.0019 mM for 4-chlorobenzenethiol (in 50 mM potassium phosphate buffer (pH 6.5), 20 mM ascorbic acid (neutralized with NaOH and HCl), 0.01 mM methylene blue, at 37°C) [Matsuno 2010]; 0.0022 mM for 4-chlorobenzyl carbamimidothioate hydrochloride (in 50 mM potassium phosphate buffer (pH 6.5), 20 mM ascorbic acid (neutralized with NaOH and HCl), 0.01 mM methylene blue, at 37°C) [Matsuno 2010]; 0.0026 mM for 4-(trifluoromethyl)benzyl carbamimidothioate hydrochloride (in 50 mM potassium phosphate buffer (pH 6.5), 20 mM ascorbic acid (neutralized with NaOH and HCl), 0.01 mM methylene blue, at 37°C) [Matsuno 2010]; 0.0032 mM for (4-chlorophenyl)methanethiol (in 50 mM potassium phosphate buffer (pH 6.5), 20 mM ascorbic acid (neutralized with NaOH and HCl), 0.01 mM methylene blue, at 37°C) [Matsuno 2010]; 0.0035 mM for (2,4-dichlorophenyl)methanethiol (in 50 mM potassium phosphate buffer (pH 6.5), 20 mM ascorbic acid (neutralized with NaOH and HCl), 0.01 mM methylene blue, at 37°C) [Matsuno 2010]; 0.0046 mM for 3-chlorobenzyl carbamimidothioate hydrochloride (in 50 mM potassium phosphate buffer (pH 6.5), 20 mM ascorbic acid (neutralized with NaOH and HCl), 0.01 mM methylene blue, at 37°C) [Matsuno 2010]; 0.01 mM for 2-chlorobenzyl carbamimidothioate hydrochloride (in 50 mM potassium phosphate buffer (pH 6.5), 20 mM ascorbic acid (neutralized with NaOH and HCl), 0.01 mM methylene blue, at 37°C) [Matsuno 2010]; 0.011 mM for 4-nitrobenzyl carbamimidothioate hydrochloride (in 50 mM potassium phosphate buffer (pH 6.5), 20 mM ascorbic acid (neutralized with NaOH and HCl), 0.01 mM methylene blue, at 37°C) [Matsuno 2010]; 0.013 mM for 4-fluorobenzyl carbamimidothioate hydrochloride (in 50 mM potassium phosphate buffer (pH 6.5), 20 mM ascorbic acid (neutralized with NaOH and HCl), 0.01 mM methylene blue, at 37°C) [Matsuno 2010]; 0.016 mM for 4-ethylbenzyl carbamimidothioate hydrochloride (in 50 mM potassium phosphate buffer (pH 6.5), 20 mM ascorbic acid (neutralized with NaOH and HCl), 0.01 mM methylene blue, at 37°C) [Matsuno 2010]
IC50 in Homo sapiens: 0.017 mM for 3,4-dichlorobenzyl carbamimidothioate hydrochloride (in 50 mM potassium phosphate buffer (pH 6.5), 20 mM ascorbic acid (neutralized with NaOH and HCl), 0.01 mM methylene blue, at 37°C) [Matsuno 2010]; 0.019 mM for 4-cyanobenzyl carbamimidothioate hydrobromide (in 50 mM potassium phosphate buffer (pH 6.5), 20 mM ascorbic acid (neutralized with NaOH and HCl), 0.01 mM methylene blue, at 37°C) [Matsuno 2010]; 0.021 mM for 4-chlorobenzyl N,N'-dimethylcarbamimidothioate - 1-chlorotetraoxidane (1:1) (in 50 mM potassium phosphate buffer (pH 6.5), 20 mM ascorbic acid (neutralized with NaOH and HCl), 0.01 mM methylene blue, at 37°C) [Matsuno 2010]; 0.03 mM for 4-methylbenzyl carbamimidothioate hydrochloride (in 50 mM potassium phosphate buffer (pH 6.5), 20 mM ascorbic acid (neutralized with NaOH and HCl), 0.01 mM methylene blue, at 37°C) [Matsuno 2010]; 0.052 mM for 4-methoxybenzyl carbamimidothioate hydrochloride (in 50 mM potassium phosphate buffer (pH 6.5), 20 mM ascorbic acid (neutralized with NaOH and HCl), 0.01 mM methylene blue, at 37°C) [Matsuno 2010]; 0.057 mM for 2-(4-chlorophenyl)ethyl carbamimidothioate hydrobromide (in 50 mM potassium phosphate buffer (pH 6.5), 20 mM ascorbic acid (neutralized with NaOH and HCl), 0.01 mM methylene blue, at 37°C) [Matsuno 2010]; 0.061 mM for benzyl carbamimidothioate hydrochloride (in 50 mM potassium phosphate buffer (pH 6.5), 20 mM ascorbic acid (neutralized with NaOH and HCl), 0.01 mM methylene blue, at 37°C) [Matsuno 2010]; 0.1 mM for 1-(4-chlorophenyl)methanamine (IC50 above 0.1 mM, in 50 mM potassium phosphate buffer (pH 6.5), 20 mM ascorbic acid (neutralized with NaOH and HCl), 0.01 mM methylene blue, at 37°C) [Matsuno 2010]; 0.1 mM for (4-chlorophenyl)methanol (IC50 above 0.1 mM, in 50 mM potassium phosphate buffer (pH 6.5), 20 mM ascorbic acid (neutralized with NaOH and HCl), 0.01 mM methylene blue, at 37°C) [Matsuno 2010]; 0.1 mM for 4-(propan-2-yl)benzyl carbamimidothioate hydrobromide (IC50 above 0.1 mM, in 50 mM potassium phosphate buffer (pH 6.5), 20 mM ascorbic acid (neutralized with NaOH and HCl), 0.01 mM methylene blue, at 37°C) [Matsuno 2010]; 0.1 mM for 4-tert-butylbenzyl carbamimidothioate hydrobromide (IC50 above 0.1 mM, in 50 mM potassium phosphate buffer (pH 6.5), 20 mM ascorbic acid (neutralized with NaOH and HCl), 0.01 mM methylene blue, at 37°C) [Matsuno 2010]; 0.1 mM for 4-[(carbamimidoylsulfanyl)methyl]benzoic acid hydrochloride (IC50 above 0.1 mM, in 50 mM potassium phosphate buffer (pH 6.5), 20 mM ascorbic acid (neutralized with NaOH and HCl), 0.01 mM methylene blue, at 37°C) [Matsuno 2010]
IC50 in Homo sapiens: 0.1 mM for methyl 4-[(carbamimidoylsulfanyl)methyl]benzenesulfinate hydrobromide (IC50 above 0.1 mM, in 50 mM potassium phosphate buffer (pH 6.5), 20 mM ascorbic acid (neutralized with NaOH and HCl), 0.01 mM methylene blue, at 37°C) [Matsuno 2010]; 0.1 mM for 4-(phenylcarbonyl)benzyl carbamimidothioate hydrobromide (IC50 above 0.1 mM, in 50 mM potassium phosphate buffer (pH 6.5), 20 mM ascorbic acid (neutralized with NaOH and HCl), 0.01 mM methylene blue, at 37°C) [Matsuno 2010]; 0.1 mM for 2-(2-chlorophenyl)ethyl carbamimidothioate hydrobromide (IC50 above 0.1 mM, in 50 mM potassium phosphate buffer (pH 6.5), 20 mM ascorbic acid (neutralized with NaOH and HCl), 0.01 mM methylene blue, at 37°C) [Matsuno 2010]; 0.1 mM for 2-(3-chlorophenyl)ethyl carbamimidothioate hydrobromide (IC50 above 0.1 mM, in 50 mM potassium phosphate buffer (pH 6.5), 20 mM ascorbic acid (neutralized with NaOH and HCl), 0.01 mM methylene blue, at 37°C) [Matsuno 2010]; 0.1 mM for methyl N-(4-chlorophenyl)carbamimidothioate hydroiodide (IC50 above 0.1 mM, in 50 mM potassium phosphate buffer (pH 6.5), 20 mM ascorbic acid (neutralized with NaOH and HCl), 0.01 mM methylene blue, at 37°C) [Matsuno 2010]; 0.1 mM for methyl N-[2-(4-chlorophenyl)ethyl]carbamimidothioate hydroiodide (IC50 above 0.1 mM, in 50 mM potassium phosphate buffer (pH 6.5), 20 mM ascorbic acid (neutralized with NaOH and HCl), 0.01 mM methylene blue, at 37°C) [Matsuno 2010]; 0.1 mM for 1-(4-chlorophenyl)thiourea (IC50 above 0.1 mM, in 50 mM potassium phosphate buffer (pH 6.5), 20 mM ascorbic acid (neutralized with NaOH and HCl), 0.01 mM methylene blue, at 37°C) [Matsuno 2010]; 0.1 mM for 1-(4-chlorobenzyl)urea (IC50 above 0.1 mM, in 50 mM potassium phosphate buffer (pH 6.5), 20 mM ascorbic acid (neutralized with NaOH and HCl), 0.01 mM methylene blue, at 37°C) [Matsuno 2010]; 0.1 mM for 2-(4-chlorophenyl)ethanamine (IC50 above 0.1 mM, in 50 mM potassium phosphate buffer (pH 6.5), 20 mM ascorbic acid (neutralized with NaOH and HCl), 0.01 mM methylene blue, at 37°C) [Matsuno 2010]; 0.1 mM for sodium 4-chlorobenzenesulfinate (IC50 above 0.1 mM, in 50 mM potassium phosphate buffer (pH 6.5), 20 mM ascorbic acid (neutralized with NaOH and HCl), 0.01 mM methylene blue, at 37°C) [Matsuno 2010]; 0.1 mM for 4-chlorobenzenesulfonic acid (IC50 above 0.1 mM, in 50 mM potassium phosphate buffer (pH 6.5), 20 mM ascorbic acid (neutralized with NaOH and HCl), 0.01 mM methylene blue, at 37°C) [Matsuno 2010]; 0.1 mM for 1-[2-(4-chlorophenyl)ethyl]thiourea (in 50 mM potassium phosphate buffer (pH 6.5), 20 mM ascorbic acid (neutralized with NaOH and HCl), 0.01 mM methylene blue, at 37°C) [Matsuno 2010]

References:
[Kudo 2000] Kudo, Y.; Boyd, C.A.R. Human placental indoleamine 2,3-dioxygenase: cellular localization and characterization of an enzyme preventing fetal rejection (2000), Biochim. Biophys. Acta, 1500, 119-124.
[Ferry 2005] Ferry, G.; Ubeaud, C.; Lambert, P.H.; Bertin, S.; Coge, F.; Chomarat, P.; Delagrange, P.; Serkiz, B.; Bouchet, J.P.; Truscott, R.J.W.; Boutin, J.A. Molecular evidence that melatonin is enzymatically oxidized in a different manner than tryptophan: investigations with both indoleamine 2,3-dioxygenase and myeloperoxidase (2005), Biochem. J., 388, 205-215.
[Southan 1996] Southan, M.D.; Truscott, R.J.W.; Jamie, J.F.; Pelosi, L.; Walker, M.J.; Maeda, H.; Iwamoto, Y.; Tone, S. Structural requirements of the competitive binding site of recombinant human indoleamine 2,3-dioxygenase (1996), Med. Chem. Res., 6, 343-352.
[Vottero 2006] Vottero, E.; Balgi, A.; Woods, K.; Tugendreich, S.; Melese, T.; Andersen, R.J.; Mauk, A.G.; Roberge, M. Inhibitors of human indoleamine 2,3-dioxygenase identified with a target-based screen in yeast (2006), Biotechnol. J., 1, 282-288.
[Brastianos 2006] Brastianos, H.C.; Vottero, E.; Patrick, B.O.; Van Soest, R.; Matainaho, T.; Mauk, A.G.; Andersen, R.J. Exiguamine A, an indoleamine-2,3-dioxygenase (IDO) inhibitor isolated from the marine sponge Neopetrosia exigua (2006), J. Am. Chem. Soc., 128, 16046-16047.
[Pereira 2006] Pereira, A.; Vottero, E.; Roberge, M.; Mauk, A.G.; Andersen, R.J. Indoleamine 2,3-dioxygenase inhibitors from the Northeastern Pacific Marine Hydroid Garveia annulata (2006), J. Nat. Prod., 69, 1496-1499.
[Austin 2009] Austin, C.J.; Astelbauer, F.; Kosim-Satyaputra, P.; Ball, H.J.; Willows, R.D.; Jamie, J.F.; Hunt, N.H. Mouse and human indoleamine 2,3-dioxygenase display some distinct biochemical and structural properties (2009), Amino Acids, 36, 99-106.
[Macchiarulo 2009] Macchiarulo, A.; Camaioni, E.; Nuti, R.; Pellicciari, R. Highlights at the gate of tryptophan catabolism: a review on the mechanisms of activation and regulation of indoleamine 2,3-dioxygenase (IDO), a novel target in cancer disease (2009), Amino Acids, 37, 219-229.
[Nakashima 2008] Nakashima, H.; Uto, Y.; Nakata, E.; Nagasawa, H.; Ikkyu, K.; Hiraoka, N.; Nakashima, K.; Sasaki, Y.; Sugimoto, H.; Shiro, Y.; Hashimoto, T.; Okamoto, Y.; Asakawa, Y.; Hori, H. Synthesis and biological activity of 1-methyl-tryptophan-tirapazamine hybrids as hypoxia-targeting indoleamine 2,3-dioxygenase inhibitors (2008), Bioorg. Med. Chem., 16, 8661-8669.
[Lu 2009] Lu, C.; Lin, Y.; Yeh, S.R. Inhibitory substrate binding site of human indoleamine 2,3-dioxygenase (2009), J. Am. Chem. Soc., 131, 12866-12867.
[Nickel 2009] Nickel, E.; Nienhaus, K.; Lu, C.; Yeh, S.R.; Nienhaus, G.U. Ligand and substrate migration in human indoleamine 2,3-dioxygenase (2009), J. Biol. Chem., 284, 31548-31554.
[Kumar 2008a] Kumar, S.; Malachowski, W.P.; DuHadaway, J.B.; LaLonde, J.M.; Carroll, P.J.; Jaller, D.; Metz, R.; Prendergast, G.C.; Muller, A.J. Indoleamine 2,3-dioxygenase is the anticancer target for a novel series of potent naphthoquinone-based inhibitors (2008), J. Med. Chem., 51, 1706-1718.
[Kumar 2008b] Kumar, S.; Jaller, D.; Patel, B.; LaLonde, J.M.; DuHadaway, J.B.; Malachowski, W.P.; Prendergast, G.C.; Muller, A.J. Structure based development of phenylimidazole-derived inhibitors of indoleamine 2,3-dioxygenase (2008), J. Med. Chem., 51, 4968-4977.
[Yue 2009] Yue, E.W.; Douty, B.; Wayland, B.; Bower, M.; Liu, X.; Leffet, L.; Wang, Q.; Bowman, K.J.; Hansbury, M.J.; Liu, C.; Wei, M.; Li, Y.; Wynn, R.; Burn, T.C.; Koblish, H.K.; Fridman, J.S.; Metcalf, B.; Scherle, P.A.; Combs, A.P. Discovery of potent competitive inhibitors of indoleamine 2,3-dioxygenase with in vivo pharmacodynamic activity and efficacy in a mouse melanoma model (2009), J. Med. Chem., 52, 7364-7367.
[Pearson 2010] Pearson, J.T.; Siu, S.; Meininger, D.P.; Wienkers, L.C.; Rock, D.A. In vitro modulation of cytochrome P450 reductase supported indoleamine 2,3-dioxygenase activity by allosteric effectors cytochrome b5 and methylene blue (2010), Biochemistry, 49, 2647-2656.
[Matsuno 2010] Matsuno, K.; Takai, K.; Isaka, Y.; Unno, Y.; Sato, M.; Takikawa, O.; Asai, A. S-benzylisothiourea derivatives as small-molecule inhibitors of indoleamine-2,3-dioxygenase (2010), Bioorg. Med. Chem. Lett., 20, 5126-5129.
[Di Pucchio 2010] Di Pucchio, T.; Danese, S.; De Cristofaro, R.; Rutella, S. Inhibitors of indoleamine 2,3-dioxygenase: a review of novel patented lead compounds (2010), Expert Opin. Ther. Pat., 20, 229-250.
[Yu 2010] Yu, C.J.; Zheng, M.F.; Kuang, C.X.; Huang, W.D.; Yang, Q. Oren-gedoku-to and its constituents with therapeutic potential in Alzheimers disease inhibit indoleamine 2, 3-dioxygenase activity in vitro (2010), J. Alzheimers Dis., 22, 257-266.
[Huang 2011] Huang, Q.; Zheng, M.; Yang, S.; Kuang, C.; Yu, C.; Yang, Q. Structure-activity relationship and enzyme kinetic studies on 4-aryl-1H-1,2,3-triazoles as indoleamine 2,3-dioxygenase (IDO) inhibitors (2011), Eur. J. Med. Chem., 46, 5680-5687.
[Pantouris 2014] Pantouris, G.; Serys, M.; Yuasa, H.J.; Ball, H.J.; Mowat, C.G. Human indoleamine 2,3-dioxygenase-2 has substrate specificity and inhibition characteristics distinct from those of indoleamine 2,3-dioxygenase-1 (2014), Amino Acids, 46, 2155-2163 .
[Kolawole 2015] Kolawole, A.O.; Hixon, B.P.; Dameron, L.S.; Chrisman, I.M.; Smirnov, V.V. Catalytic activity of human indoleamine 2,3-dioxygenase (hIDO1) at low oxygen (2015), Arch. Biochem. Biophys., 570, 47-57 .
[Xu 2017] Xu, H.; Song, Y.; Yang, Q. A novel high throughput virtual screening protocol to discover new indoleamine 2,3-dioxygenase 1 (IDO1) inhibitors (2017), Chem. Pharm. Bull., 65, 714-717 .
[Kwon 2019] Kwon, M.; Ko, S.K.; Jang, M.; Kim, G.H.; Ryoo, I.J.; Son, S.; Ryu, H.W.; Oh, S.R.; Lee, W.K.; Kim, B.Y.; Jang, J.H.; Ahn, J.S. Inhibitory effects of flavonoids isolated from Sophora flavescens on indoleamine 2,3-dioxygenase 1 activity (2019), J. Enzyme Inhib. Med. Chem., 34, 1481-1488 .
[Roehrig 2019] Roehrig, U.F.; Reynaud, A.; Majjigapu, S.R.; Vogel, P.; Pojer, F.; Zoete, V. Inhibition mechanisms of indoleamine 2,3-dioxygenase 1 (IDO1) (2019), J. Med. Chem., 62, 8784-8795 .
[Peng 2020] Peng, Y.H.; Liao, F.Y.; Tseng, C.T.; Kuppusamy, R.; Li, A.S.; Chen, C.H.; Fan, Y.S.; Wang, S.Y.; Wu, M.H.; Hsueh, C.C.; Chang, J.Y.; Lee, L.C.; Shih, C.; Shia, K.S.; Yeh, T.K.; Hung, M.S.; Kuo, C.C.; Song, J.S.; Wu, S.Y.; Ueng, S.H. Unique sulfur-aromatic interactions contribute to the binding of potent imidazothiazole indoleamine 2,3-dioxygenase inhibitors (2020), J. Med. Chem., 63, 1642-1659 .
[Ning 2021] Ning, X.L.; Li, Y.Z.; Huo, C.; Deng, J.; Gao, C.; Zhu, K.R.; Wang, M.; Wu, Y.X.; Yu, J.L.; Ren, Y.L.; Luo, Z.Y.; Li, G.; Chen, Y.; Wang, S.Y.; Peng, C.; Yang, L.L.; Wang, Z.Y.; Wu, Y.; Qian, S.; Li, G.B. X-ray structure-guided discovery of a potent, orally bioavailable, dual human indoleamine/tryptophan 2,3-dioxygenase (hIDO/hTDO) inhibitor that shows activity in a mouse model of Parkinsons disease (2021), J. Med. Chem., 64, 8303-8332 .
[Zhao 2019] Zhao, H.; Sun, P.; Guo, W.; Wang, Y.; Zhang, A.; Meng, L.; Ding, C. Discovery of indoleamine 2,3-dioxygenase 1 (IDO-1) inhibitors based on ortho-naphthaquinone-containing natural product (2019), Molecules, 24, 1059 .
[Sari 2019] Sari, S.; Tomek, P.; Leung, E.; Reynisson, J. Discovery and characterisation of dual inhibitors of tryptophan 2,3-dioxygenase (TDO2) and indoleamine 2,3-dioxygenase 1 (IDO1) using virtual screening (2019), Molecules, 24, 4346 .
[Dolsak 2021] Dolsak, A.; Gobec, S.; Sova, M. Indoleamine and tryptophan 2,3-dioxygenases as important future therapeutic targets (2021), Pharmacol. Ther., 221, 107746 .